A mathematical model (Homo sapiens; Rattus norvegicus; Mus musculus)

Compartments: extracellular (size 1) GO:0005615; endosome (size 1) GO:0031904; neuroplasm (size 1) GO:0005829, GO:0043679

Species
- free_BoNT/A [extracellular]: symbol free; initial 1; KEGG C07946
- bound_BoNT/A [extracellular]: symbol bound; initial 0; KEGG C07946
- transloc_BoNT/A [endosome]: symbol translocate; initial 0; KEGG C07946
- lytic_BoNT/A [neuroplasm]: symbol lytic; initial 0; KEGG C07946

Reactions
1. endocytosis: bound_BoNT/A [extracellular] => transloc_BoNT/A [endosome]
   rate = kT * bound * extracellular
   with kT = 0.141 perminute
   Reactome REACT_11086.1
2. translocation: transloc_BoNT/A [endosome] => lytic_BoNT/A [neuroplasm]
   rate = kL * translocate * endosome
   with kL = 0.013 perminute
   Reactome REACT_11085.1
3. binding: free_BoNT/A [extracellular] => bound_BoNT/A [extracellular]
   rate = kB * free * extracellular
   with kB = 0.058 perminute
   Reactome REACT_11084.1

Rules and equations
- tension = 1 - lytic

This is Lebeda2008_BoNT_Paralysis_3stepModel (BioModels BIOMD0000000267).

Organism: Homo sapiens; Rattus norvegicus; Mus musculus
Publication: PMID 18551355
Annotated as: Reactome REACT_11184.1, GO:0009405, GO:0006898, GO:0033264, GO:0032223

This model is the 3-step model from the article:
Onset dynamics of type A botulinum neurotoxin-induced paralysis.
Lebeda FJ, Adler M, Erickson K, Chushak Y J Pharmacokinet Pharmacodyn 2008 Jun; 35(3): 251-67 18551355 ,
Abstract:
Experimental studies have demonstrated that botulinum neurotoxin serotype A (BoNT/A) causes flaccid paralysis by a multi-step mechanism. Following its binding to specific receptors at peripheral cholinergic nerve endings, BoNT/A is internalized by receptor-mediated endocytosis. Subsequently its zinc-dependent catalytic domain translocates into the neuroplasm where it cleaves a vesicle-docking protein, SNAP-25, to block neurally evoked cholinergic neurotransmission. We tested the hypothesis that mathematical models having a minimal number of reactions and reactants can simulate published data concerning the onset of paralysis of skeletal muscles induced by BoNT/A at the isolated rat neuromuscular junction (NMJ) and in other systems. Experimental data from several laboratories were simulated with two different models that were represented by sets of coupled, first-order differential equations. In this study, the 3-step sequential model developed by Simpson (J Pharmacol Exp Ther 212:16-21,1980) was used to estimate upper limits of the times during which anti-toxins and other impermeable inhibitors of BoNT/A can exert an effect. The experimentally determined binding reaction rate was verified to be consistent with published estimates for the rate constants for BoNT/A binding to and dissociating from its receptors. Because this 3-step model was not designed to reproduce temporal changes in paralysis with different toxin concentrations, a new BoNT/A species and rate (k(S)) were added at the beginning of the reaction sequence to create a 4-step scheme. This unbound initial species is transformed at a rate determined by k(S) to a free species that is capable of binding. By systematically adjusting the values of k(S), the 4-step model simulated the rapid decline in NMJ function (k(S) >or= 0.01), the less rapid onset of paralysis in mice following i.m. injections (k (S) = 0.001), and the slow onset of the therapeutic effects of BoNT/A (k(S) < 0.001) in man. This minimal modeling approach was not only verified by simulating experimental results, it helped to quantitatively define the time available for an inhibitor to have some effect (t(inhib)) and the relation between this time and the rate of paralysis onset. The 4-step model predicted that as the rate of paralysis becomes slower, the estimated upper limits of (t(inhib)) for impermeable inhibitors become longer. More generally, this modeling approach may be useful in studying the kinetics of other toxins or viruses that invade host cells by similar mechanisms, e.g., receptor-mediated endocytosis.
This model is the reduced form of the model developed my Simpson 1980; PMID: 6243359 , i.e., it omits three unknown parameters that represents the binding sites for each species of the toxin.